MNXR198760: reaction in the MetaNetX namespace

Reaction: FMN [side 1] = FMN [side 2]
Mass and charge balanced. Transport between compartments.
Compounds:
- FMN (MNXM1364148; chebi:58210), C17H18N4O9P, charge -3, SMILES CC1=C(C)C=C2C(=C1)N=C1C(=O)[N-]C(=O)N=C1N2C[C@H](O)[C@H](O)[C@H](O)COP(=O)([O-])[O-]

The same reaction in each source database:
- MetaCyc TRANS-RXN0-595: FMN [inside] => FMN [outside]
